SynGO synapse annotation of Sema3f
GO-CAM causal activity model. Organism: Mus musculus.
Rationale: Fig. 2 and Sup. Fig. 6. in cortical neurons from NRP2 KO mice the frequency of mEPSCs is increased. Literal: "We performed whole-cell voltage clamp recordings to assess mEPSCs in layer V pyramidal neurons and DG GCs in acute brain slices derived from 3-4-week-old Npn-22/2 and wild-type mice (Fig. 2e and Supplementary Fig. 6). We observed a 2.4- and 1.5-fold increase in mEPSC frequency in Npn-22/2 layer V neurons and DG GCs, respectively, compared to wild-type littermates. Although we observed a slight decrease in the rise time and tau decay for layer V neurons, no significant change in amplitude was observed compared to wild-type littermates (Fig. 2e and Supplementary Fig. 6a). No significant difference in the paired-pulse amplitude ratio was observed between Npn-22/2 and wild-type neurons from layer V or DG (Supplementary Fig. 6), indicating that the increase in mEPSC frequency found in Npn-22/2 mutant mice is due to an increase in the number of synapses rather than an increase in the probability of presynaptic release. These results show that Sema3F-Npn-2 signalling negatively regulates both excitatory synapse number and synaptic transmission in layer V and DG neurons. Fig. 3, Sup Fig. 7, Sup Fig. 8 and Sup Fig. 9, NRP2 regulates spine morphology and synaptic ultrastructure in vivo Literal: "To determine how loss of Sema3F and Npn-2 influences synapse formation in vivo, we used transmission electron microscopy (TEM) to visualize dendritic spine ultrastructure and excitatory synapse morphology. Spines protruding from the dendritic shafts of wildtype adult DG GCs are small (,0.1 mm2), and of the .270 spines scored (per genotype) we observed that most have round, uniformly shaped, spine heads (Fig. 3a). In contrast, spines in Sema3F-/- and Npn-2-/- mutants are enlarged, vary greatly in shape, and exhibit a 1.7-fold increase in area compared to wild-type spines (Fig. 3a, b and Supplementary Fig. 7a, c, d, f). In spines of mutant mice we observed pre- and postsynaptic components normally associated with wild-type synapses, including electron dense membranous folds in the PSD, vesicle pools near active zones, and docked vesicles associated with presynaptic termini (Fig. 3a, b and Supplementary Fig. 7c, d). However, in adult Sema3F-/- and Npn-2-/- mice we observed a 0,5-fold increase in the fraction of DG GC spines harbouring multiple PSDs (Fig. 3b and Supplementary Fig. 7c, g). Serial section EM reconstructions of several mutant DG GC spines showed that these are perforated PSDs contacted by the same presynaptic terminal (Fig. 3c, d). We found similarly pronounced cortical layer V neuron spine and synaptic morphology defects at the ultrastructural level in both Sema3F2/2 and Npn-22/2 mutants (Supplementary Fig. 8). As spine stability, maturation and number increase with age17,18, we asked whether these abnormalities observed in adult Sema3F-/- and Npn-2-/- mice result from altered spine morphogenesis. Indeed, spines along P21 DG GC dendrites in Npn-2-/- animals already exhibit aberrant morphology similar to that seen in adult Npn-22/2 mutants (Supplementary Fig. 9). These TEM analyses demonstrate that Sema3F and Npn-2 regulate spine morphogenesis and postsynaptic specializations, serving to constrain overall spine number, size and PSD number.. Experimental description: KO mice for NRP2 were used. Literal form M&M: "For in utero electroporation, E13.5 embryos from timed-pregnant wild-type and Npn-22/2 females from homozygous crosses were used. Wild-type P5 dentate gyrus hippocampi, and wild-type or Npn-22/2 E14.5 cortices, were dissected and dissociated for primary culture experiments."

Annotated activities:
1. activity of Sema3f [electron microscopy, knockout, microscopy, patch-clamp recording: PMID 20010807]
   part of: regulation of postsynapse organization (occurs in glutamatergic synapse (part of cerebral cortex)) [PMID 20010807]

Gene products: Sema3f